Histidine transport system permease protein hisM (hisM, b2307, UniProt P0AEU3)

Organism: Escherichia coli K-12 MG1655
Location: Cell inner membrane; Multi-pass membrane protein
General function: Involved in transporter activity
Specific function: Part of the binding-protein-dependent transport system for histidine; probably responsible for the translocation of the substrate across the membrane

Reactions:
L-Histidine + Adenosine triphosphate + Water => Adenosine diphosphate + Phosphate + Hydrogen ion + L-Histidine + ADP
L-Lysine + Adenosine triphosphate + Water => Adenosine diphosphate + Phosphate + Hydrogen ion + L-Lysine + ADP

Metabolites:
Adenosine triphosphate; ADP; Hydrogen ion; L-Arginine; L-Histidine; L-Lysine; Ornithine; Phosphate; Water

Gene Ontology:
Component: cell part; integral to membrane; intrinsic to membrane; membrane; membrane part
Function: transporter activity
Process: establishment of localization; transport

References:
PMID 9278503, PMID 15919996, PMID 16738553, PMID 3313284, PMID 9205837